Curated chemical-gene interactions, Comparative Toxicogenomics Database (part 4 of 20)
Organism: Mus musculus

- [bisphenol A co-treated with the compound co-treated with diethyl phthalate co-treated with diisononyl phthalate co-treated with di-n-octyl phthalate co-treated with Dibutyl Phthalate co-treated with butylbenzyl phthalate co-treated with diisodecyl phthalate] results in increased expression of APAF1 mRNA (PMID 37364641)
- [diethyl phthalate co-treated with the compound co-treated with diisononyl phthalate co-treated with Dibutyl Phthalate co-treated with diisobutyl phthalate co-treated with butylbenzyl phthalate] affects the expression of APC2 mRNA (PMID 39150890)
- [diethyl phthalate co-treated with the compound co-treated with diisononyl phthalate co-treated with Dibutyl Phthalate co-treated with diisobutyl phthalate co-treated with butylbenzyl phthalate] affects the expression of APLP1 mRNA (PMID 39150890)
- [diethyl phthalate co-treated with the compound co-treated with diisononyl phthalate co-treated with Dibutyl Phthalate co-treated with diisobutyl phthalate co-treated with butylbenzyl phthalate] affects the expression of APLP2 mRNA (PMID 39150890)
- PPARA protein promotes the reaction [the compound results in decreased expression of APOA4 mRNA] (PMID 19850644)
- [Tetrachlorodibenzodioxin co-treated with 2,4,5,2',4',5'-hexachlorobiphenyl co-treated with the compound co-treated with bisphenol A] results in increased expression of APOA4 mRNA (PMID 28433925)
- [Dietary Sucrose co-treated with Dietary Fats co-treated with bisphenol A co-treated with the compound co-treated with Tetrachlorodibenzodioxin co-treated with 2,4,5,2',4',5'-hexachlorobiphenyl] results in decreased expression of APOA5 mRNA (PMID 30722647)
- [bisphenol A co-treated with the compound co-treated with Tetrachlorodibenzodioxin co-treated with 2,4,5,2',4',5'-hexachlorobiphenyl] results in decreased expression of APOC3 mRNA (PMID 30722647)
- [Dietary Fats co-treated with Dietary Sucrose] inhibits the reaction [[bisphenol A co-treated with the compound co-treated with Tetrachlorodibenzodioxin co-treated with 2,4,5,2',4',5'-hexachlorobiphenyl] results in decreased expression of APOC3 mRNA] (PMID 30722647)
- [Dietary Sucrose co-treated with Dietary Fats co-treated with bisphenol A co-treated with the compound co-treated with Tetrachlorodibenzodioxin co-treated with 2,4,5,2',4',5'-hexachlorobiphenyl] results in increased expression of APOC3 mRNA (PMID 30722647)
- APOE gene mutant form results in increased susceptibility to the compound (PMID 25270622)
- [APOE gene mutant form results in increased susceptibility to the compound] which results in decreased expression of CYP7A1 protein (PMID 25270622)
- [APOE gene mutant form results in increased susceptibility to the compound] which results in decreased expression of LDLR protein (PMID 25270622)
- [APOE gene mutant form results in increased susceptibility to the compound] which results in decreased expression of NR1H3 protein (PMID 25270622)
- [the compound results in increased abundance of mono-(2-ethylhexyl)phthalate] which results in decreased expression of APOE mRNA (PMID 38730545)
- [diethyl phthalate co-treated with the compound co-treated with diisononyl phthalate co-treated with Dibutyl Phthalate co-treated with diisobutyl phthalate co-treated with butylbenzyl phthalate] affects the expression of APOE mRNA (PMID 39150890)
- [Tetrachlorodibenzodioxin co-treated with 2,4,5,2',4',5'-hexachlorobiphenyl co-treated with the compound co-treated with bisphenol A] results in increased expression of APOL7A mRNA (PMID 28433925)
- [Tetrachlorodibenzodioxin co-treated with 2,4,5,2',4',5'-hexachlorobiphenyl co-treated with the compound co-treated with bisphenol A] results in decreased expression of APOM mRNA (PMID 28433925)
- PPARA protein promotes the reaction [the compound results in increased expression of APOOL mRNA] (PMID 19850644)
- [Streptozocin co-treated with the compound] results in decreased expression of AQP12 mRNA (PMID 31606821)
- [diethyl phthalate co-treated with the compound co-treated with diisononyl phthalate co-treated with Dibutyl Phthalate co-treated with diisobutyl phthalate co-treated with butylbenzyl phthalate] affects the expression of AQP7 mRNA (PMID 39150890)
- [[Polystyrenes results in increased abundance of Microplastics] which co-treated with the compound] results in decreased expression of AQP9 mRNA (PMID 36174316)
- [bisphenol A co-treated with the compound co-treated with Tetrachlorodibenzodioxin co-treated with 2,4,5,2',4',5'-hexachlorobiphenyl] affects the expression of AR mRNA (PMID 30722647)
- [bisphenol A co-treated with the compound] results in decreased expression of AR mRNA (PMID 22828881)
- [Dietary Fats co-treated with Dietary Sucrose] affects the reaction [[bisphenol A co-treated with the compound co-treated with Tetrachlorodibenzodioxin co-treated with 2,4,5,2',4',5'-hexachlorobiphenyl] affects the expression of AR mRNA] (PMID 30722647)
- PPARA protein promotes the reaction [the compound results in decreased expression of ARAP1 mRNA] (PMID 19850644)
- [Streptozocin co-treated with the compound] results in decreased expression of ARFGEF3 mRNA (PMID 31606821)
- [diethyl phthalate co-treated with the compound co-treated with diisononyl phthalate co-treated with Dibutyl Phthalate co-treated with diisobutyl phthalate co-treated with butylbenzyl phthalate] affects the expression of ARHGAP18 mRNA (PMID 39150890)
- [diethyl phthalate co-treated with the compound co-treated with diisononyl phthalate co-treated with Dibutyl Phthalate co-treated with diisobutyl phthalate co-treated with butylbenzyl phthalate] affects the expression of ARHGAP6 mRNA (PMID 39150890)
- [diethyl phthalate co-treated with the compound co-treated with diisononyl phthalate co-treated with Dibutyl Phthalate co-treated with diisobutyl phthalate co-treated with butylbenzyl phthalate] affects the expression of ARHGEF2 mRNA (PMID 39150890)
- [the compound co-treated with Lycopene] results in decreased expression of ARNT mRNA (PMID 34670089)
- Lycopene inhibits the reaction [the compound results in increased expression of ARNT mRNA] (PMID 36403809)
- Lycopene inhibits the reaction [the compound results in increased expression of ARNT protein] (PMID 36403809)
- PPARA protein promotes the reaction [the compound results in increased expression of ARPP19 mRNA] (PMID 19850644)
- [diethyl phthalate co-treated with the compound co-treated with diisononyl phthalate co-treated with Dibutyl Phthalate co-treated with diisobutyl phthalate co-treated with butylbenzyl phthalate] affects the expression of ARRDC3 mRNA (PMID 39150890)
- PPARA protein promotes the reaction [the compound results in decreased expression of ARRDC3 mRNA] (PMID 19850644)
- [diethyl phthalate co-treated with the compound co-treated with diisononyl phthalate co-treated with Dibutyl Phthalate co-treated with diisobutyl phthalate co-treated with butylbenzyl phthalate] affects the expression of ARRDC4 mRNA (PMID 39150890)
- [diethyl phthalate co-treated with the compound co-treated with diisononyl phthalate co-treated with Dibutyl Phthalate co-treated with diisobutyl phthalate co-treated with butylbenzyl phthalate] affects the expression of ARXES2 mRNA (PMID 39150890)
- [Dietary Fats co-treated with the compound] results in increased expression of ASCL1 mRNA (PMID 38199361)
- the compound results in decreased methylation of and results in decreased expression of ASCL4 mRNA (PMID 34120004)
- selenomethylselenocysteine inhibits the reaction [the compound results in increased expression of ASCL4 protein] (PMID 39360521)
- [Streptozocin co-treated with the compound] results in decreased expression of ASNS mRNA (PMID 31606821)
- PPARA protein promotes the reaction [the compound results in increased expression of ASPA mRNA] (PMID 19850644)
- PPARA protein promotes the reaction [the compound results in decreased expression of ASPDH mRNA] (PMID 19850644)
- [diethyl phthalate co-treated with the compound co-treated with diisononyl phthalate co-treated with Dibutyl Phthalate co-treated with diisobutyl phthalate co-treated with butylbenzyl phthalate] affects the expression of ATF3 mRNA (PMID 39150890)
- [bisphenol A co-treated with the compound co-treated with diethyl phthalate co-treated with diisononyl phthalate co-treated with di-n-octyl phthalate co-treated with Dibutyl Phthalate co-treated with butylbenzyl phthalate co-treated with diisodecyl phthalate] results in increased expression of ATF4 mRNA (PMID 37364641)
- [diethyl phthalate co-treated with the compound co-treated with diisononyl phthalate co-treated with Dibutyl Phthalate co-treated with diisobutyl phthalate co-treated with butylbenzyl phthalate] affects the expression of ATP10D mRNA (PMID 39150890)
- the compound results in decreased methylation of and results in decreased expression of ATP13A3 mRNA (PMID 34120004)
- PPARA protein inhibits the reaction [the compound results in decreased expression of ATP5F1E mRNA] (PMID 19850644)
- PPARA protein promotes the reaction [the compound results in increased expression of ATP5IF1 mRNA] (PMID 19850644)
- PPARA protein inhibits the reaction [the compound results in decreased expression of ATP5ME mRNA] (PMID 19850644)
- [Streptozocin co-treated with the compound] results in decreased expression of ATP6V1B1 mRNA (PMID 31606821)
- the compound promotes the reaction [[Streptozocin co-treated with Dietary Fats co-treated with Dietary Sugars] results in increased expression of AVP mRNA] (PMID 32303808)
- PPARA protein promotes the reaction [the compound results in decreased expression of AVPR1A mRNA] (PMID 19850644)
- [diethyl phthalate co-treated with the compound co-treated with diisononyl phthalate co-treated with Dibutyl Phthalate co-treated with diisobutyl phthalate co-treated with butylbenzyl phthalate] affects the expression of B3GLCT mRNA (PMID 39150890)
- the compound results in increased methylation of and results in decreased expression of BACH2OS mRNA (PMID 34120004)
- [diethyl phthalate co-treated with Dibutyl Phthalate co-treated with diisobutyl phthalate co-treated with the compound co-treated with butylbenzyl phthalate co-treated with diisononyl phthalate] results in decreased expression of BAD mRNA (PMID 39947446)
- PPARA protein promotes the reaction [the compound results in increased expression of BAIAP2L1 mRNA] (PMID 19850644)
- [bisphenol A co-treated with the compound co-treated with diethyl phthalate co-treated with diisononyl phthalate co-treated with di-n-octyl phthalate co-treated with Dibutyl Phthalate co-treated with butylbenzyl phthalate co-treated with diisodecyl phthalate] results in increased expression of BAK1 mRNA (PMID 37364641)
- Lycopene inhibits the reaction [the compound results in increased expression of BAK1 protein] (PMID 36583613)
- [bisphenol A co-treated with the compound co-treated with Dibutyl Phthalate co-treated with butylbenzyl phthalate co-treated with diethyl phthalate co-treated with di-n-octyl phthalate co-treated with diisodecyl phthalate co-treated with diisononyl phthalate] results in increased expression of BAX protein (PMID 35739755)
- [bisphenol A co-treated with the compound co-treated with diethyl phthalate co-treated with diisononyl phthalate co-treated with di-n-octyl phthalate co-treated with Dibutyl Phthalate co-treated with butylbenzyl phthalate co-treated with diisodecyl phthalate] results in increased expression of BAX protein (PMID 37364641)
- Dibutyl Phthalate promotes the reaction [the compound results in increased expression of BAX protein] (PMID 33091774)
- [the compound co-treated with Dibutyl Phthalate] results in increased expression of BAX mRNA (PMID 33091774)
- the compound promotes the reaction [[Streptozocin co-treated with Dietary Fats] results in increased expression of BAX protein] (PMID 33484791)
- [diethyl phthalate co-treated with Dibutyl Phthalate co-treated with diisobutyl phthalate co-treated with the compound co-treated with butylbenzyl phthalate co-treated with diisononyl phthalate] results in increased expression of BAX mRNA (PMID 37021957)
- [diethyl phthalate co-treated with the compound co-treated with Dibutyl Phthalate co-treated with diisononyl phthalate co-treated with diisobutyl phthalate co-treated with butylbenzyl phthalate] results in decreased expression of BAX mRNA (PMID 28013214)
- Lycopene inhibits the reaction [the compound results in increased expression of BAX mRNA] (PMID 36583613)
- Lycopene inhibits the reaction [the compound results in increased expression of BAX protein] (PMID 36583613)
- Melatonin inhibits the reaction [the compound results in increased expression of BAX protein] (PMID 38008054)
- NRG1 protein inhibits the reaction [the compound results in increased expression of BAX mRNA] (PMID 35716406)
- NRG1 protein inhibits the reaction [the compound results in increased expression of BAX protein] (PMID 35716406)
- RTKI cpd inhibits the reaction [NRG1 protein inhibits the reaction [the compound results in increased expression of BAX mRNA]] (PMID 35716406)
- RTKI cpd inhibits the reaction [NRG1 protein inhibits the reaction [the compound results in increased expression of BAX protein]] (PMID 35716406)
- the compound results in increased methylation of and results in decreased expression of BBX mRNA (PMID 34120004)
- [diethyl phthalate co-treated with the compound co-treated with diisononyl phthalate co-treated with Dibutyl Phthalate co-treated with diisobutyl phthalate co-treated with butylbenzyl phthalate] affects the expression of BCAM mRNA (PMID 39150890)
- [bisphenol A co-treated with the compound co-treated with Dibutyl Phthalate co-treated with butylbenzyl phthalate co-treated with diethyl phthalate co-treated with di-n-octyl phthalate co-treated with diisodecyl phthalate co-treated with diisononyl phthalate] results in decreased expression of BCL2 protein (PMID 35739755)
- [bisphenol A co-treated with the compound co-treated with diethyl phthalate co-treated with diisononyl phthalate co-treated with di-n-octyl phthalate co-treated with Dibutyl Phthalate co-treated with butylbenzyl phthalate co-treated with diisodecyl phthalate] results in decreased expression of BCL2 protein (PMID 37364641)
- CSNK2B protein inhibits the reaction [the compound results in decreased expression of BCL2 protein] (PMID 37302538)
- Dibutyl Phthalate promotes the reaction [the compound results in decreased expression of BCL2 protein] (PMID 33091774)
- [the compound co-treated with Dibutyl Phthalate] results in decreased expression of BCL2 mRNA (PMID 33091774)
- [the compound co-treated with Streptozocin co-treated with Dietary Fats] results in decreased expression of BCL2 protein (PMID 33484791)
- [diethyl phthalate co-treated with Dibutyl Phthalate co-treated with diisobutyl phthalate co-treated with the compound co-treated with butylbenzyl phthalate co-treated with diisononyl phthalate] results in increased expression of BCL2 mRNA (PMID 37021957)
- [diethyl phthalate co-treated with the compound co-treated with Dibutyl Phthalate co-treated with diisononyl phthalate co-treated with diisobutyl phthalate co-treated with butylbenzyl phthalate] results in increased expression of BCL2 mRNA (PMID 28013214)
- Melatonin inhibits the reaction [the compound results in decreased expression of BCL2 protein] (PMID 38008054)
- MIR93 inhibits the reaction [the compound results in decreased expression of BCL2 protein] (PMID 37302538)
- NRG1 protein inhibits the reaction [the compound results in decreased expression of BCL2 mRNA] (PMID 35716406)
- NRG1 protein inhibits the reaction [the compound results in decreased expression of BCL2 protein] (PMID 35716406)
- RTKI cpd inhibits the reaction [NRG1 protein inhibits the reaction [the compound results in decreased expression of BCL2 mRNA]] (PMID 35716406)
- RTKI cpd inhibits the reaction [NRG1 protein inhibits the reaction [the compound results in decreased expression of BCL2 protein]] (PMID 35716406)
- XAV939 inhibits the reaction [the compound results in increased expression of BCL2 mRNA] (PMID 39515621)
- XAV939 inhibits the reaction [the compound results in increased expression of BCL2 protein] (PMID 39515621)
- GW 6471 inhibits the reaction [the compound results in decreased expression of BCL2L1 protein] (PMID 37979351)
- [diethyl phthalate co-treated with Dibutyl Phthalate co-treated with diisobutyl phthalate co-treated with the compound co-treated with butylbenzyl phthalate co-treated with diisononyl phthalate] results in increased expression of BCL2L10 mRNA (PMID 37021957)
- PPARA protein promotes the reaction [the compound results in increased expression of BCL3 mRNA] (PMID 19850644)
- the compound promotes the reaction [OVAL protein results in increased expression of BCL6] (PMID 25093321)
- the compound promotes the reaction [Particulate Matter results in increased expression of BCL6 mRNA] (PMID 36549504)
- the compound promotes the reaction [Particulate Matter results in increased expression of BCL6 protein] (PMID 36549504)
- [diethyl phthalate co-treated with the compound co-treated with diisononyl phthalate co-treated with Dibutyl Phthalate co-treated with diisobutyl phthalate co-treated with butylbenzyl phthalate] affects the expression of BCL6 mRNA (PMID 39150890)
- SLAMF1 mRNA promotes the reaction [the compound results in increased expression of BCL6 mRNA] (PMID 31403359)
- PPARA protein promotes the reaction [the compound results in decreased expression of BDH2 mRNA] (PMID 19850644)
- CSNK2B protein inhibits the reaction [the compound results in decreased expression of BDNF protein] (PMID 37302538)
- [diethyl phthalate co-treated with the compound co-treated with diisononyl phthalate co-treated with Dibutyl Phthalate co-treated with diisobutyl phthalate co-treated with butylbenzyl phthalate] affects the expression of BDNF mRNA (PMID 39150890)
- MIR93 inhibits the reaction [the compound results in decreased expression of BDNF protein] (PMID 37302538)
- [diethyl phthalate co-treated with the compound co-treated with diisononyl phthalate co-treated with Dibutyl Phthalate co-treated with diisobutyl phthalate co-treated with butylbenzyl phthalate] affects the expression of BEX2 mRNA (PMID 39150890)
- the compound affects the reaction [[Dexamethasone co-treated with Ascorbic Acid co-treated with beta-glycerophosphoric acid] affects the expression of BGLAP mRNA] (PMID 28921615)
- [Streptozocin co-treated with the compound] results in decreased expression of BHLHA15 mRNA (PMID 31606821)
- [diethyl phthalate co-treated with the compound co-treated with diisononyl phthalate co-treated with Dibutyl Phthalate co-treated with diisobutyl phthalate co-treated with butylbenzyl phthalate] affects the expression of BHLHE40 mRNA (PMID 39150890)
- [diethyl phthalate co-treated with the compound co-treated with diisononyl phthalate co-treated with Dibutyl Phthalate co-treated with diisobutyl phthalate co-treated with butylbenzyl phthalate] affects the expression of BHLHE41 mRNA (PMID 39150890)
- [diethyl phthalate co-treated with the compound co-treated with diisononyl phthalate co-treated with Dibutyl Phthalate co-treated with diisobutyl phthalate co-treated with butylbenzyl phthalate] affects the expression of BHMT mRNA (PMID 39150890)
- [diethyl phthalate co-treated with the compound co-treated with diisononyl phthalate co-treated with Dibutyl Phthalate co-treated with diisobutyl phthalate co-treated with butylbenzyl phthalate] affects the expression of BID mRNA (PMID 39150890)
- PPARA protein promotes the reaction [the compound results in increased expression of BLVRB mRNA] (PMID 19850644)
- [Tetrachlorodibenzodioxin co-treated with 2,4,5,2',4',5'-hexachlorobiphenyl co-treated with the compound co-treated with bisphenol A] results in decreased expression of BMAL1 mRNA (PMID 28433925, 32784060)
- PDE3A mRNA promotes the reaction [the compound results in decreased expression of BMP15 protein] (PMID 33234378)
- PPARA protein promotes the reaction [the compound results in decreased expression of BMP2 mRNA] (PMID 19850644)
- [diethyl phthalate co-treated with the compound co-treated with diisononyl phthalate co-treated with Dibutyl Phthalate co-treated with diisobutyl phthalate co-treated with butylbenzyl phthalate] affects the expression of BNIP3 mRNA (PMID 39150890)
- [diethyl phthalate co-treated with Dibutyl Phthalate co-treated with diisobutyl phthalate co-treated with the compound co-treated with butylbenzyl phthalate co-treated with diisononyl phthalate] results in decreased expression of BOK mRNA (PMID 39947446)
- PPARA protein promotes the reaction [the compound results in increased expression of BRI3BP mRNA] (PMID 19850644)
- [diethyl phthalate co-treated with the compound co-treated with diisononyl phthalate co-treated with Dibutyl Phthalate co-treated with diisobutyl phthalate co-treated with butylbenzyl phthalate] affects the expression of BRSK1 mRNA (PMID 39150890)
- PPARA protein inhibits the reaction [the compound results in increased expression of BSG mRNA] (PMID 19850644)
- [diethyl phthalate co-treated with the compound co-treated with diisononyl phthalate co-treated with Dibutyl Phthalate co-treated with diisobutyl phthalate co-treated with butylbenzyl phthalate] affects the expression of BTG2 mRNA (PMID 39150890)
- [diethyl phthalate co-treated with the compound co-treated with diisononyl phthalate co-treated with Dibutyl Phthalate co-treated with diisobutyl phthalate co-treated with butylbenzyl phthalate] affects the expression of BZW1 mRNA (PMID 39150890)
- PPARA protein promotes the reaction [the compound results in decreased expression of C1S mRNA] (PMID 19850644)
- [diethyl phthalate co-treated with the compound co-treated with Dibutyl Phthalate co-treated with diisobutyl phthalate co-treated with diisononyl phthalate co-treated with butylbenzyl phthalate] affects the expression of and affects the secretion of C5 protein (PMID 38954831)
- PPARA protein promotes the reaction [the compound results in decreased expression of C8B mRNA] (PMID 19850644)
- the compound inhibits the reaction [[Streptozocin co-treated with Dietary Fats] results in increased expression of CACNA1B mRNA] (PMID 33484791)
- the compound inhibits the reaction [[Streptozocin co-treated with Dietary Fats] results in increased expression of CACNA1S mRNA] (PMID 33484791)
- [Streptozocin co-treated with the compound] results in decreased expression of CACNA2D2 mRNA (PMID 31606821)
- the compound promotes the reaction [[Streptozocin co-treated with Dietary Fats co-treated with Dietary Sugars] results in increased expression of CALM1 protein] (PMID 32303808)
- [Streptozocin co-treated with the compound] results in decreased expression of CAMK2B mRNA (PMID 31606821)
- [diethyl phthalate co-treated with the compound co-treated with diisononyl phthalate co-treated with Dibutyl Phthalate co-treated with diisobutyl phthalate co-treated with butylbenzyl phthalate] affects the expression of CAMKK1 mRNA (PMID 39150890)
- [Streptozocin co-treated with Dietary Fats co-treated with the compound] results in increased expression of CAMP mRNA (PMID 33484791)
- [diethyl phthalate co-treated with the compound co-treated with diisononyl phthalate co-treated with Dibutyl Phthalate co-treated with diisobutyl phthalate co-treated with butylbenzyl phthalate] affects the expression of CAND2 mRNA (PMID 39150890)
- [Streptozocin co-treated with the compound] results in increased expression of CAP2 mRNA (PMID 31606821)
- the compound inhibits the reaction [[Streptozocin co-treated with Dietary Fats] results in increased expression of CAPN8 mRNA] (PMID 33484791)
- PPARA protein promotes the reaction [the compound results in increased expression of CAPNS1 mRNA] (PMID 19850644)
- [Streptozocin co-treated with the compound] results in decreased expression of CAR12 mRNA (PMID 31606821)
- [Streptozocin co-treated with the compound] results in decreased expression of CAR4 mRNA (PMID 31606821)
- Lycopene inhibits the reaction [the compound results in increased expression of CASP1 protein] (PMID 36610486)
- [diethyl phthalate co-treated with Dibutyl Phthalate co-treated with diisobutyl phthalate co-treated with the compound co-treated with butylbenzyl phthalate co-treated with diisononyl phthalate] results in increased expression of CASP2 mRNA (PMID 37021957)
- Acetylcysteine inhibits the reaction [the compound results in increased cleavage of CASP3 protein] (PMID 31408635)
- [bisphenol A co-treated with the compound co-treated with Dibutyl Phthalate co-treated with butylbenzyl phthalate co-treated with diethyl phthalate co-treated with di-n-octyl phthalate co-treated with diisodecyl phthalate co-treated with diisononyl phthalate] results in increased expression of CASP3 protein (PMID 35739755)
- CSNK2B protein inhibits the reaction [the compound results in increased cleavage of CASP3 protein] (PMID 37302538)
- Dibutyl Phthalate promotes the reaction [the compound results in increased cleavage of CASP3 protein] (PMID 33091774)
- Dibutyl Phthalate promotes the reaction [the compound results in increased expression of CASP3 mRNA] (PMID 33091774)
- [the compound co-treated with Dibutyl Phthalate co-treated with butylbenzyl phthalate co-treated with 4-nonylphenol co-treated with 4-tert-octylphenol] results in increased activity of CASP3 protein (PMID 28611354)
- [the compound co-treated with Dibutyl Phthalate co-treated with butylbenzyl phthalate co-treated with 4-nonylphenol co-treated with 4-tert-octylphenol] results in increased expression of and results in increased activity of CASP3 protein (PMID 29029336)
- the compound promotes the reaction [Dibutyl Phthalate results in increased cleavage of CASP3 protein] (PMID 33091774)
- the compound results in increased expression of and results in increased activity of CASP3 protein (PMID 29029336)
- [the compound results in increased expression of HMOX1 mRNA] which results in increased activity of CASP3 protein (PMID 24646702)
- [diethyl phthalate co-treated with Dibutyl Phthalate co-treated with the compound co-treated with butylbenzyl phthalate co-treated with diisobutyl phthalate co-treated with diisononyl phthalate] results in decreased expression of CASP3 mRNA (PMID 37839492)
- [diethyl phthalate co-treated with Dibutyl Phthalate co-treated with diisobutyl phthalate co-treated with the compound co-treated with butylbenzyl phthalate co-treated with diisononyl phthalate] results in decreased expression of CASP3 mRNA (PMID 39947446)
- Lycopene inhibits the reaction [the compound results in increased expression of CASP3 protein] (PMID 36583613)
- MIR93 inhibits the reaction [the compound results in increased cleavage of CASP3 protein] (PMID 37302538)
- NRG1 protein inhibits the reaction [the compound results in increased cleavage of CASP3 protein] (PMID 35716406)
- NRG1 protein inhibits the reaction [the compound results in increased expression of CASP3 mRNA] (PMID 35716406)
- PRDX5 protein inhibits the reaction [the compound results in increased cleavage of CASP3 protein] (PMID 31408635)
- RTKI cpd inhibits the reaction [NRG1 protein inhibits the reaction [the compound results in increased expression of CASP3 mRNA]] (PMID 35716406)
- [Streptozocin co-treated with Dietary Fats co-treated with the compound] affects the cleavage of CASP3 protein (PMID 33484791)
- XAV939 inhibits the reaction [the compound results in decreased expression of CASP3 mRNA] (PMID 39515621)
- XAV939 inhibits the reaction [the compound results in decreased expression of CASP3 protein] (PMID 39515621)
- [bisphenol A co-treated with the compound co-treated with Dibutyl Phthalate co-treated with butylbenzyl phthalate co-treated with diethyl phthalate co-treated with di-n-octyl phthalate co-treated with diisodecyl phthalate co-treated with diisononyl phthalate] results in increased expression of CASP8 protein (PMID 35739755)
- [bisphenol A co-treated with the compound co-treated with diethyl phthalate co-treated with diisononyl phthalate co-treated with di-n-octyl phthalate co-treated with Dibutyl Phthalate co-treated with butylbenzyl phthalate co-treated with diisodecyl phthalate] results in increased expression of CASP8 protein (PMID 37364641)
- Dibutyl Phthalate promotes the reaction [the compound results in increased expression of CASP8 protein] (PMID 33091774)
- [the compound co-treated with Dibutyl Phthalate] results in increased expression of CASP8 mRNA (PMID 33091774)
- [diethyl phthalate co-treated with Dibutyl Phthalate co-treated with diisobutyl phthalate co-treated with the compound co-treated with butylbenzyl phthalate co-treated with diisononyl phthalate] results in decreased expression of CASP8 mRNA (PMID 39947446)
- [diethyl phthalate co-treated with the compound co-treated with Dibutyl Phthalate co-treated with diisononyl phthalate co-treated with diisobutyl phthalate co-treated with butylbenzyl phthalate] results in decreased expression of CASP8 mRNA (PMID 28013214)
- [bisphenol A co-treated with the compound co-treated with Dibutyl Phthalate co-treated with butylbenzyl phthalate co-treated with diethyl phthalate co-treated with di-n-octyl phthalate co-treated with diisodecyl phthalate co-treated with diisononyl phthalate] results in increased expression of CASP9 protein (PMID 35739755)
- [Dibutyl Phthalate co-treated with the compound] results in increased expression of CASP9 protein (PMID 33091774)
- Dibutyl Phthalate promotes the reaction [the compound results in increased cleavage of CASP9 protein] (PMID 33091774)
- Dibutyl Phthalate promotes the reaction [the compound results in increased expression of CASP9 mRNA] (PMID 33091774)
- PPARA protein promotes the reaction [the compound results in increased expression of CASZ1 mRNA] (PMID 19850644)

Compound: Diethylhexyl Phthalate (MeSH D004051)
